A human gene variant entry

Variations
  mutations; OmimVar: 134350

Networks
  Complement cascade (nt06513)

This variant is CFD mutation.
KEGG variant 1675v1, Homo sapiens
Type: 
Gene: CFD  complement factor D

References
  Biesma DH et al. A family with complement factor D deficiency. J Clin Invest 108:233-40 (2001) PMID:11457876
